Pathway figure: Schematic representation of regulation of the mexXY operon in P
Paper: A Two-Component Regulatory System Interconnects Resistance to Polymyxins, Aminoglycosides, Fluoroquinolones, and β-Lactams in Pseudomonas aeruginosa . Cédric Muller, et al. Antimicrob Agents Chemother. 2011 Mar;55(3):1211-1221. PMC3067119, F6

Caption: Schematic representation of regulation of the mexXY operon in P. aeruginosa. (A) Wild-type strain grown in drug-free medium. During bacterial growth, a translation attenuation mechanism involving a small peptide, PA5471.1, prevents transcription of PA5471, a downstream gene of unknown function whose product directly or indirectly modulates the activity of MexZ, the local repressor of the mexXY operon. (B) Growth of wild-type strain in the presence of MexXY-inducing antibiotics. Following bacterial exposure to ribosome-targeting antimicrobials, MexXY is produced at high levels conferring intrinsic resistance to the inducer, provided that it is a good substrate for the efflux pump (as is the case for aminoglycosides but not for chloramphenicol). This MexZ-dependent induction process is linked in part to increased levels of the PA5471 protein modulating MexZ repressor activity. A second pathway leading to drug-dependent overexpression of mexXY is independent of both the MexZ and PA5471 proteins. Our results demonstrate that polycationic antibiotics (colistin and polymyxin B) are able to promote expression of the pmrAB, arnBCDTEF-ugd, and mexXY operons and to coordinately downregulate the oprD gene through the activation of ParRS. This regulation results in multidrug resistance.
